# CRISPR-associated protein Csm2
KEGG ortholog K19138
Symbol: csm2

Functional classification
- KEGG Orthology (KO) > Brite Hierarchies > Protein families: signaling and cellular processes > Prokaryotic defense system
- Prokaryotic defense system > CRISPR-Cas system > Type III CRISPR-Cas system > Subtype III-A factors

Genes in model organisms
- Mycobacterium tuberculosis H37Rv: Rv2822c

Cross-references
- COG: COG1421

References
- Staals RH et al. RNA targeting by the type III-A CRISPR-Cas Csm complex of Thermus thermophilus. Mol Cell 56:518-30 (2014) doi:10.1016/j.molcel.2014.10.005
